Organism: Mus musculus
Source: miRTarBase
Content: experimentally tested microRNA to target interactions; genes are those of the organism named

Weak evidence from HITS-CLIP聽, PMID 24038734 (1):
- Tnfrsf10b (tumor necrosis factor receptor superfamily, member 10b)

microRNA: hsa-miR-3975
